# Vecabrutinib (USAN/INN)
KEGG drug D11428

Properties:
Formula: C22H24ClF4N7O2
Exact mass: 529.1616
Mol weight: 529.92

Efficacy:
Antineoplastic, Bruton's tyrosine kinase inhibitor

Targets:
BTK

Pathways of the targets:
Platelet activation (hsa04611)
B cell receptor signaling pathway (hsa04662)

Class:
Antineoplastic
DG01918  Tyrosine kinase inhibitor
DG02022  BTK inhibitor

Classification:
Drug groups > Antineoplastic > DG01918  Tyrosine kinase inhibitor > DG02022  BTK inhibitor > DG03023  Vecabrutinib
Target-based classification of drugs > Protein kinases > Non-receptor tyrosine kinases > TEC family > BTK

Comment:
Chemical structure group: DG03023

Cross-references:
CAS: 1510829-06-7
PubChem: 384585405
